A compound

Properties:
Formula: C22H24NO4
Exact mass: 366.1705
Mol weight: 366.43

This compound is Dehydrocorydaline.
KEGG compound C17790

Cross-references:
CAS: 30045-16-0
PubChem: 96024109
ChEBI: 81342
KNApSAcK: C00026123
J-GLOBAL: J19.822F
